SIGMAR1
Type: protein
Organism: Homo sapiens
Identifier: Q99720
Protein name: Sigma non-opioid intracellular receptor 1

Curated causal relations that act on it:
(RS)-Ppcc (chemical) up-regulates the activity of SIGMAR1 by chemical activation.
  Evidence (PMID 17328523; Homo sapiens): We suggest that 4b may act as a ơ1/ơ2 agonist and that the ơ ligands may modulate TG-2 differently.

ATF4 (Cyclic AMP-dependent transcription factor ATF-4) increases the expression of SIGMAR1 by transcriptional regulation (indirect).
  Evidence (PMID 22079628; Homo sapiens): we have demonstrated that Sig-1Rs were transcriptionally upregulated by ATF4 in ER stress.

3-(4-Methylphenyl)-5-(1-propyl-3,6-dihydro-2H-pyridin-5-yl)-1,2-oxazole (chemical) down-regulates the activity of SIGMAR1 by chemical inhibition.
  Evidence (PMID 9144641; Mus musculus): PD144418 exhibited an affinity for ơ1 of 0.08nM(Ki) versusa Ki of 1377nM for ơ2 site.

PB28 dihydrochloride (chemical) down-regulates the activity of SIGMAR1 by chemical inhibition.
  Evidence (PMID 16891467; Homo sapiens, MCF-7 cell): Cyclohexylpiperazine derivative PB28, a σ2 agonist and σ1 antagonist receptor, inhibits cell growth, modulates P-glycoprotein, and synergizes with anthracyclines in breast cancer

S1RA (chemical) down-regulates the activity of SIGMAR1 by chemical inhibition.
  Evidence (PMID 22784008; Homo sapiens, CACO-2 cell): The most selective compounds were further profiled, and compound 28, 4-{2-[5-methyl-1-(naphthalen-2-yl)-1H-pyrazol-3-yloxy]ethyl}morpholine (S1RA, E-52862) emerged as the most interesting candidate. Compound 28 is a highly selective σ1R antagonist and has successfully completed phase I safety and pharmacokinetic evaluation in humans.

haloperidol (chemical) down-regulates the activity of SIGMAR1 by chemical inhibition.
  Evidence (PMID 17419803; Homo sapiens, SH-SY5Y cell): These results suggest that haloperidol may irreversibly inactivate sigma-1 receptors in guinea pig and human cells, probably after metabolism to reduced haloperidol.